Curated chemical-gene interactions, Comparative Toxicogenomics Database
Organism: Spodoptera frugiperda

Effects on cell and tissue processes:
- the compound results in increased positive regulation of apoptotic DNA fragmentation, in Cells (PMID 26778428)

Compound: emamectin benzoate (MeSH C108024)
